MNXR195550: glycerone phosphate:iminosuccinate alkyltransferase (cyclizing)

Reaction: iminosuccinate (MNXM1370456) + dihydroxyacetone phosphate (MNXM77) = H(+) (MNXM1) + quinolinate (MNXM555) + phosphate (MNXM9) + 2 H2O (WATER)
Mass and charge balanced.
EC numbers: 2.5.1.72 (quinolinate synthase)

The same reaction in each source database:
- KEGG R04292 (glycerone phosphate:iminosuccinate alkyltransferase (cyclizing)): Quinolinate + 2 H2O + Orthophosphate <=> Iminoaspartate + Glycerone phosphate
- MetaCyc QUINOLINATE-SYNTHA-RXN: 2-iminosuccinate + glycerone phosphate => quinolinate + 2 H2O + phosphate
- Rhea 25888: iminosuccinate + dihydroxyacetone phosphate = quinolinate + phosphate + 2 H2O + H(+)
